MNXR182404: RXN0-5468.c.ecoexp.BUTANOL_BUTYL-HYDROPEROXIDE_Ox-Thioredoxin_Red-Thioredoxin

Reaction: H(+) + Red-Thioredoxin + tert-butyl hydroperoxide = butan-1-ol + Ox-Thioredoxin + H2O
Mass and charge balanced.
Compounds:
- H(+) (MNXM1; mnx:PROTON), H, charge 1, SMILES [H+]
- Red-Thioredoxin (MNXM741336; seedM:cpd28060), C10H14N4O4S2*4, charge 0, SMILES [*][NH2+]C(C[S-])C(=O)NC([*])C(=O)NC([*])C(=O)NC(CS)C([*])=O
- tert-butyl hydroperoxide (MNXM9135; chebi:64090), C4H10O2, charge 0, SMILES CC(C)(C)OO
- butan-1-ol (MNXM3230; chebi:28885), C4H10O, charge 0, SMILES CCCCO
- Ox-Thioredoxin (MNXM729080; seedM:cpd27735), C10H13N4O4S2*4, charge 1, SMILES [*][NH2+]C1CSSCC(C([*])=O)NC(=O)C([*])NC(=O)C([*])NC1=O
- H2O (WATER; mnx:WATER), H2O, charge 0, SMILES [H]O[H]
EC numbers: 1.11.1.15 (Transferred entry: 1.11.1.24, 1.11.1.25, 1.11.1.26, 1.11.1.27, 1.11.1.28 and 1.11.1.29)

The same reaction in each source database:
- ModelSEED rxn37576 (RXN0-5468.c.ecoexp.BUTANOL_BUTYL-HYDROPEROXIDE_Ox-Thioredoxin_Red-Thioredoxin): t-butyl hydroperoxide + Red-Thioredoxin = H2O + n-Butanol + Ox-Thioredoxin
